superpathway of cholesterol degradation I (cholesterol oxidase)

Organisms with evidence: Rhodococcus (subgen. Prescottella) equi, Mycobacterium tuberculosis H37Rv, Rhodococcus jostii RHA1, Rhodococcus rhodochrous, Saccharomyces cerevisiae, Homo sapiens, Rhodococcus equi 103S, Rhodococcus sp. SQ1, Comamonas testosteroni, Salmonella enterica subsp. enterica serovar Typhimurium str. LT2
Source: MetaCyc
The source copy stores no step order; order and directions below are inferred from shared metabolites.

Identifier: PWY-6928
Pathway class: Cholesterol Degradation
Sub-pathways: androstenedione degradation I (aerobic); cholesterol degradation to androstenedione I (cholesterol oxidase)
Expected taxonomic range: Bacteria
Key reactions: cholesterol oxidase

Reaction steps:
1. oxygen + cholesterol => cholest-5-en-3-one + hydrogen peroxide (EC 1.1.3.6; RXN-12778)
   enzyme: cholesterol oxidase [Rhodococcus equi], encoded by choB (P22637); cofactors: FAD
2. cholest-5-en-3-one => cholest-4-en-3-one (EC 5.3.3.1; RXN-12694)
   enzyme: cholest-5-en-3-one isomerase [Mycobacterium tuberculosis], encoded by hsdD (Rv1106c); located in cytosol
   enzyme: cholestenone isomerase [Rhodococcus equi], encoded by choB (P22637)
3. cholest-4-en-3-one + oxygen + 2 reduced ferredoxin [iron-sulfur] cluster + 2 H+ => (25S)-26-hydroxycholest-4-en-3-one + H2O + 2 oxidized ferredoxin [iron-sulfur] cluster (EC 1.14.13.141; RXN-12848)
   enzyme: cholest-4-en-3-one 26-monooxygenase [Mycobacterium tuberculosis], encoded by cyp125 (Rv3545c)
   enzyme: cholest-4-en-3-one 26-monooxygenase [Rhodococcus jostii], encoded by cyp125 (RHA1_ro04679)
4. (25S)-26-hydroxycholest-4-en-3-one + 2 reduced ferredoxin [iron-sulfur] cluster + 2 H+ + oxygen => (25S)-26-oxocholest-4-en-3-one + 2 oxidized ferredoxin [iron-sulfur] cluster + 2 H2O (EC 1.1.1; RXN-12850)
   enzyme: cholest-4-en-3-one 26-monooxygenase [Mycobacterium tuberculosis], encoded by cyp125 (Rv3545c)
   enzyme: cholest-4-en-3-one 26-monooxygenase [Rhodococcus jostii], encoded by cyp125 (RHA1_ro04679)
5. (25S)-26-oxocholest-4-en-3-one + 2 reduced ferredoxin [iron-sulfur] cluster + oxygen + H+ => (25S)-3-oxocholest-4-en-26-oate + 2 oxidized ferredoxin [iron-sulfur] cluster + H2O (EC 1.2.1; RXN-12849)
   enzyme: cholest-4-en-3-one 26-monooxygenase [Mycobacterium tuberculosis], encoded by cyp125 (Rv3545c)
   enzyme: cholest-4-en-3-one 26-monooxygenase [Rhodococcus jostii], encoded by cyp125 (RHA1_ro04679)
6. (25S)-3-oxocholest-4-en-26-oate + ATP + coenzyme A => (25S)-3-oxocholest-4-en-26-oyl-CoA + AMP + diphosphate (EC 6.2.1.42; RXN-12702)
   enzyme: 3-oxocholest-4-en-26-oate–CoA ligase [Rhodococcus rhodochrous], encoded by fadD19 (E3UUE6)
   enzyme: (25S)-3-oxocholest-4-en-26-oate--CoA ligase [Mycobacterium tuberculosis], encoded by fadD19 (Rv3515c)
   enzyme: acyl-CoA synthetase [Saccharomyces cerevisiae], encoded by FAA2 (YER015W); located in peroxisomal membrane
7. (25S)-3-oxocholest-4-en-26-oyl-CoA + an oxidized unknown electron carrier => 3-oxocholest-4,24-dien-26-oyl-CoA + a reduced unknown electron carrier (EC 1.3.99.-; RXN-12703)
   enzyme: 3-oxocholest-4-en-26-oyl-CoA dehydrogenase [Mycobacterium tuberculosis], encoded by ChsE5 (Rv3505) + ChsE4 (Rv3504); cofactors: FAD
8. 3-oxocholest-4,24-dien-26-oyl-CoA + H2O => 24-hydroxy-3-oxocholest-4-en-26-oyl-CoA (EC 4.2.1.-; RXN-12704)
   enzyme: 3-oxocholest-4,24-dien-26-oyl-CoA hydratase [Mycobacterium tuberculosis], encoded by echA19 (Rv3516)
9. 24-hydroxy-3-oxocholest-4-en-26-oyl-CoA + NAD+ => 3,24-dioxocholest-4-en-26-oyl-CoA + NADH + H+ (EC 1.1.1.35; RXN-12705)
   no enzyme is linked to this step in the database
10. 3,24-dioxocholest-4-en-26-oyl-CoA + coenzyme A => 3-oxochol-4-en-24-oyl-CoA + propanoyl-CoA (EC 2.3.1.176; RXN-12706)
   enzyme: 3,24-dioxocholest-4-en-27-oyl-CoA:coenzyme A propanoyl-transferase [Mycobacterium tuberculosis], encoded by fadA5 (Rv3546)
11. 3-oxochol-4-en-24-oyl-CoA + an oxidized unknown electron carrier => 3-oxochol-4,22-dien-24-oyl-CoA + a reduced unknown electron carrier (EC 1.3.99.-; RXN-12707)
   enzyme: 3-oxochol-4-en-24-oyl-CoA dehydrogenase [Mycobacterium tuberculosis], encoded by ChsE3 (Rv3573c); cofactors: FAD
12. 3-oxochol-4,22-dien-24-oyl-CoA + H2O => 22-hydroxy-3-oxochol-4-en-24-oyl-CoA (EC 4.2.1.-; RXN-12708)
   enzyme: 3-oxochol-4,22-dien-24-oyl-CoA hydratase, gene not recorded
13. 22-hydroxy-3-oxochol-4-en-24-oyl-CoA + NAD+ => 3,22-dioxochol-4-en-24-oyl-CoA + NADH + H+ (EC 1.1.1.-; RXN-12709)
   no enzyme is linked to this step in the database
14. 3,22-dioxochol-4-en-24-oyl-CoA + coenzyme A => 3-oxo-4-pregnene-20-carboxyl-CoA + acetyl-CoA (EC 2.3.1.16; RXN-12710)
   enzyme: 3-ketoacyl-CoA thiolase, peroxisomal [Homo sapiens], encoded by ACAA1 (P09110); located in peroxisome
   enzyme: 3,22-dioxochol-4-en-24-oyl-CoA:coenzyme A acetyl-transferase [Mycobacterium tuberculosis], encoded by fadA5 (Rv3546); inhibited by coenzyme A (competitive)
   enzyme: 3-oxoacyl CoA thiolase [Saccharomyces cerevisiae], encoded by POT1 (YIL160C)
15. 3-oxo-4-pregnene-20-carboxyl-CoA + an oxidized unknown electron carrier => 3-oxo-4,17-pregnadiene-20-carboxyl-CoA + a reduced unknown electron carrier (EC 1.3.99.-; RXN-12743)
   enzyme: 3-oxo-23,24-bisnorchol-4-en-22-oyl-CoA dehydrogenase [Rhodococcus equi], encoded by chsE2 (E4WCW6) + chsE1 (E4WCW5)
   enzyme: 3-oxo-23,24-bisnorchol-4-en-22-oyl-CoA dehydrogenase [Mycobacterium tuberculosis], encoded by chsE2 (Rv3543c) + chsE1 (Rv3544c)
16. 3-oxo-4,17-pregnadiene-20-carboxyl-CoA + H2O => 17-hydroxy-3-oxo-4-pregnane-20-carboxyl-CoA (EC 4.2.1.-; RXN-12744)
   enzyme: 3-oxo-23,24-bisnorchol-4,17(20)-dien-22-oyl-CoA hydratase [Rhodococcus equi], encoded by chsH2 (E4WCW8) + chsH1 (E4WCW7)
   enzyme: 3-oxo-23,24-bisnorchol-4,17(20)-dien-22-oyl-CoA hydratase [Mycobacterium tuberculosis], encoded by chsH2 (Rv3542c) + chsH1 (Rv3541c)
17. 17-hydroxy-3-oxo-4-pregnane-20-carboxyl-CoA => androst-4-ene-3,17-dione + propanoyl-CoA (EC 2.3.1.-; RXN-12745)
   enzyme: 3-oxo-23,24-bisnorchol-4-en-17-ol-22-oyl-CoA lyase [Rhodococcus equi], encoded by ltp2 (E4WCW9)
   enzyme: 3-oxo-23,24-bisnorchol-4-en-17-ol-22-oyl-CoA lyase [Mycobacterium tuberculosis], encoded by ltp2 (Rv3540c)
18. androst-4-ene-3,17-dione + an oxidized unknown electron carrier => androsta-1,4-diene-3,17-dione + a reduced unknown electron carrier (EC 1.3.99.4; RXN-12714)
   enzyme: androst-4-en-3,17-dione Δ1-dehydrogenase [Rhodococcus sp. SQ1], encoded by kstD1 (Q9RA02)
   enzyme: androst-4-en-3,17-dione 1-dehydrogenase [Mycobacterium tuberculosis], encoded by kstD (Rv3537); activated by 17-β-hydroxy-5-α-androstan-3-one
   enzyme: androst-4-en-3,17-dione 1-dehydrogenase [Comamonas testosteroni], encoded by tesH (Q7WSH6)
19. androsta-1,4-diene-3,17-dione + oxygen + 2 reduced ferredoxin [iron-sulfur] cluster + 2 H+ => 9α-hydroxyandrosta-1,4-diene-3,17-dione + 2 oxidized ferredoxin [iron-sulfur] cluster + H2O (EC 1.14.15.30; RXN-12691)
   enzyme: 1,4-androstadiene-3,17-dione 9α-hydroxylase [Mycobacterium tuberculosis], encoded by kshA (Rv3526); cofactors: a [2Fe-2S] iron-sulfur cluster, a Rieske [2Fe-2S] iron-sulfur cluster, FAD, Fe2+
   enzyme: androsta-1,4-diene-3,17-dione 9α-hydroxylase [Rhodococcus rhodochrous], encoded by kshA (B6V6V5); cofactors: a [2Fe-2S] iron-sulfur cluster, a Rieske [2Fe-2S] iron-sulfur cluster, FAD, Fe2+; inhibited by Zn2+, o-phenanthroline
   enzyme: 3-ketosteroid 9α-hydroxylase [Comamonas testosteroni], encoded by ORF17 (Q7WSH4)
20. 9α-hydroxyandrosta-1,4-diene-3,17-dione => 3-hydroxy-9,10-secoandrosta-1,3,5(10)-triene-9,17-dione (RXN-12715; spontaneous)
21. 3-hydroxy-9,10-secoandrosta-1,3,5(10)-triene-9,17-dione + oxygen + FMNH2 => H+ + 3,4-dihydroxy-9,10-secoandrosta-1,3,5(10)-triene-9,17-dione + H2O + FMN (EC 1.14.14.12; RXN-12717)
   enzyme: 3-hydroxy-9,10-seconandrost-1,3,5(10)-triene-9,17-dione 4-monooxygenase [Rhodococcus jostii], encoded by hsaA (RHA1_ro04539)
   enzyme: 3-hydroxy-9,10-seconandrost-1,3,5(10)-triene-9,17-dione 4-monooxygenase [Mycobacterium tuberculosis], encoded by hsaA (Rv3570c)
22. 3,4-dihydroxy-9,10-secoandrosta-1,3,5(10)-triene-9,17-dione + oxygen => H+ + (1E,2Z)-3-hydroxy-5,9,17-trioxo-4,5:9,10-disecoandrosta-1 (10),2-dien-4-oate (EC 1.13.11.25; 1.13.11.25-RXN)
   enzyme: 3,4-dihydroxy-9,10-secoandrosta-1,3,5(10)-triene-9,17-dione 4,5-dioxygenase [Mycobacterium tuberculosis], encoded by hsaC (Rv3568c); cofactors: Fe2+
   enzyme: 3,4-dihydroxy-9,10-secoandrosta-1,3,5(10)-triene-9,17-dione 4,5-dioxygenase [Comamonas testosteroni], encoded by tesB (Q9FAE3)
   enzyme: 3,4-dihydroxy-9,10-secoandrosta-1,3,5(10)-triene-9,17-dione 4,5-dioxygenase [Rhodococcus jostii], encoded by hsaC (RHA1_ro04541)
23. (1E,2Z)-3-hydroxy-5,9,17-trioxo-4,5:9,10-disecoandrosta-1 (10),2-dien-4-oate + H2O => 3-[(3aS,4S,7aS)-7a-methyl-1,5-dioxo-octahydro-1H-inden-4-yl]propanoate + (2Z,4Z)-2-hydroxyhexa-2,4-dienoate + H+ (EC 3.7.1.17; RXN-12718)
   enzyme: 4,5-9,10-diseco-3-hydroxy-5,9,17-trioxoandrosta-1(10),2-diene-4-oate hydrolase [Comamonas testosteroni], encoded by tesD (Q83VZ6)
   enzyme: 4,5-9,10-diseco-3-hydroxy-5,9,17-trioxoandrosta-1(10),2-diene-4-oate hydrolase [Rhodococcus jostii], encoded by hsaD (RHA1_ro04540)
   enzyme: 4,5-9,10-diseco-3-hydroxy-5,9,17-trioxoandrosta-1(10),2-diene-4-oate hydrolase [Mycobacterium tuberculosis], encoded by hsaD (Rv3569c)
24. 3-[(3aS,4S,7aS)-7a-methyl-1,5-dioxo-octahydro-1H-inden-4-yl]propanoate + ATP + coenzyme A => 3-[(3aS,4S,7aS)-7a-methyl-1,5-dioxo-octahydro-1H-inden-4-yl]propanoyl-CoA + AMP + diphosphate (EC 6.2.1.41; RXN-12746)
   enzyme: acyl-CoA synthetase [Saccharomyces cerevisiae], encoded by FAA2 (YER015W); located in peroxisomal membrane
   enzyme: 3-[(3aS,4S,7aS)-7a-methyl-1,5-dioxo-octahydro-1H-inden-4-yl]propanoyl:CoA ligase [Rhodococcus jostii], encoded by fadD3 (RHA1_ro04595)
   enzyme: 3-[(3aS,4S,7aS)-7a-methyl-1,5-dioxo-octahydro-1H-inden-4-yl]propanoyl:CoA ligase [Mycobacterium tuberculosis], encoded by fadD3 (Rv3561)
25. 3-[(3aS,4S,7aS)-7a-methyl-1,5-dioxo-octahydro-1H-inden-4-yl]propanoyl-CoA + NADPH + H+ <=> 5-hydroxy-3-[(3aS,4S,5R,7aS)-7a-methyl-1,5-dioxo-octahydro-1H-inden-4-yl]propanoyl-CoA + NADP+ (EC 1.1.1.145; RXN-12747)
   enzyme: 3-[(3aS,4S,7aS)-7a-methyl-1,5-dioxo-octahydro-1H-inden-4-yl]propanoyl-CoA reductase [Mycobacterium tuberculosis], encoded by ipdF (Rv3559c); located in cytosol
26. 5-hydroxy-3-[(3aS,4S,5R,7aS)-7a-methyl-1,5-dioxo-octahydro-1H-inden-4-yl]propanoyl-CoA + an oxidized unknown electron carrier => (2E)-3-[(3aS,4S,5R,7aS)-5-hydroxy-7a-methyl-1-oxo-octahydro-1H-inden-4-yl]prop-2-enoyl-CoA + a reduced unknown electron carrier (EC 1.3.99.-; RXN-12748)
   enzyme: 5-hydroxy-3-[(3aS,4S,5R,7aS)-7a-methyl-1,5-dioxo-octahydro-1H-inden-4-yl]propanoyl-CoA dehydrogenase [Rhodococcus equi], encoded by fadE30 (E4WD16)
   enzyme: 5-hydroxy-3-[(3aS,4S,5R,7aS)-7a-methyl-1,5-dioxo-octahydro-1H-inden-4-yl]propanoyl-CoA dehydrogenase [Mycobacterium tuberculosis], encoded by fadE30 (Rv3560c)
27. (2E)-3-[(3aS,4S,5R,7aS)-5-hydroxy-7a-methyl-1-oxo-octahydro-1H-inden-4-yl]prop-2-enoyl-CoA + H2O => 3-[(3aS,4S,5R,7aS)-5-hydroxy-7a-methyl-1-oxo-octahydro-1H-inden-4-yl]-3-hydroxypropanoyl-CoA (EC 4.2.1.-; RXN-12749)
   enzyme: (2E)-3-[(3aS,4S,5R,7aS)-5-hydroxy-7a-methyl-1-oxo-octahydro-1H-inden-4-yl]prop-2-enoate hydratase, gene not recorded
28. 3-[(3aS,4S,5R,7aS)-5-hydroxy-7a-methyl-1-oxo-octahydro-1H-inden-4-yl]-3-hydroxypropanoyl-CoA + NAD+ => 3-[(3aS,4S,5R,7aS)-5-hydroxy-7a-methyl-1-oxo-octahydro-1H-inden-4-yl]-3-oxopropanoyl-CoA + NADH + H+ (EC 1.1.1.35; RXN-12750)
   enzyme: 3-[(3aS,4S,5R,7aS)-5-hydroxy-7a-methyl-1-oxo-octahydro-1H-inden-4-yl]-3-hydroxypropanoate dehydrogenase, gene not recorded
29. 3-[(3aS,4S,5R,7aS)-5-hydroxy-7a-methyl-1-oxo-octahydro-1H-inden-4-yl]-3-oxopropanoyl-CoA + coenzyme A => 3-[(3aS,4S,5R,7aS)-5-hydroxy-7a-methyl-1-oxo-octahydro-1H-indene-4-carboxyl-CoA + acetyl-CoA (EC 2.3.1.16; RXN-12751)
   enzyme: 3-[(3aS,4S,5R,7aS)-5-hydroxy-7a-methyl-1-oxo-octahydro-1H-inden-4-yl]-3-oxopropanoyl-CoA hydrolase, gene not recorded
30. 3-[(3aS,4S,5R,7aS)-5-hydroxy-7a-methyl-1-oxo-octahydro-1H-indene-4-carboxyl-CoA + NAD+ => (5R,7aS)-5-hydroxy-7a-methyl-1-oxo-3,5,6,7-tetrahydro-2H-indene-4-carboxyl-CoA + NADH + H+ (EC 1.3.1.-; RXN-19796)
   enzyme: 3-[(3aS,4S,5R,7aS)-5-hydroxy-7a-methyl-1-oxo-octahydro-1H-indene-4-carboxyl-CoA dehydrogenase [Mycobacterium tuberculosis], encoded by ipdC (Rv3553); located in cytosol, inner membrane (sensu Actinobacteria)
31. (5R,7aS)-5-hydroxy-7a-methyl-1-oxo-3,5,6,7-tetrahydro-2H-indene-4-carboxyl-CoA + NAD+ => (5R,7aS)-7a-methyl-1,5-dioxo-3,5,6,7-tetrahydro-2H-indene-4-carboxyl-CoA + NADH + H+ (EC 1.1.1.-; RXN-19797)
   enzyme: 5-hydroxy-7a-methyl-1-oxo-3,5,6,7-tetrahydro-2H-indene-4-carboxyl-CoA dehydrogenase [Mycobacterium tuberculosis], encoded by ipdF (Rv3559c); located in cytosol
32. (5R,7aS)-7a-methyl-1,5-dioxo-3,5,6,7-tetrahydro-2H-indene-4-carboxyl-CoA + H2O => (3R)-2-(2-carboxyethyl)-3-methyl-6-oxocyclohex-1-ene-1-carboxyl-CoA + H+ (EC 4.1.99.-; RXN-19798)
   enzyme: (5R,7aS)-7a-methyl-1,5-dioxo-3,5,6,7-tetrahydro-2H-indene-4-carboxyl-CoA hydrolase [Mycobacterium tuberculosis], encoded by echA20 (Rv3550); located in cytosol
33. (3R)-2-(2-carboxyethyl)-3-methyl-6-oxocyclohex-1-ene-1-carboxyl-CoA + H2O => 9-carboxy-6-methyl-3,7-dioxononanoyl-CoA (EC 4.1.99.-; RXN-19799)
   enzyme: (3R)-2-(2-carboxyethyl)-3-methyl-6-oxocyclohex-1-ene-1-carboxyl-CoA hydrolase [Mycobacterium tuberculosis], encoded by ipdB (Rv3552) + ipdA (Rv3551)
34. 9-carboxy-6-methyl-3,7-dioxononanoyl-CoA + coenzyme A => 7-carboxy-4-methyl-5-oxoheptanoyl-CoA + acetyl-CoA (EC 2.3.1.16; RXN-19800)
   enzyme: 9-carboxy-5-methyl-4,8-dioxononanoyl-CoA thiolase [Mycobacterium tuberculosis], encoded by fadA6 (Rv3556c); located in cytosol
35. 7-carboxy-4-methyl-5-oxoheptanoyl-CoA + an oxidized electron-transfer flavoprotein + H+ => (2E)-7-carboxy-4-methyl-5-oxohept-2-enoyl-CoA + a reduced electron-transfer flavoprotein (EC 1.3.8.-; RXN-19801)
   enzyme: 7-carboxy-5-methyl-4-oxoheptanoyl-CoA dehydrogenase [Mycobacterium tuberculosis], encoded by fadE32 (P96845); located in cytosol
36. (2E)-7-carboxy-4-methyl-5-oxohept-2-enoyl-CoA + H2O => (3R)-7-carboxy-3-hydroxy-4-methyl-5-oxoheptanoyl-CoA (EC 4.2.1.119; RXN-19802)
   no enzyme is linked to this step in the database
37. (3R)-7-carboxy-3-hydroxy-4-methyl-5-oxoheptanoyl-CoA + NAD+ => 7-carboxy-4-methyl-3,5-dioxoheptanoyl-CoA + NADH + H+ (EC 1.1.1.35; RXN-19803)
   no enzyme is linked to this step in the database
38. 7-carboxy-4-methyl-3,5-dioxoheptanoyl-CoA + coenzyme A => 5-carboxy-2-methyl-3-oxopentanoyl-CoA + acetyl-CoA (EC 2.3.1.16; RXN-19804)
   no enzyme is linked to this step in the database
39. 5-carboxy-2-methyl-3-oxopentanoyl-CoA + coenzyme A => succinyl-CoA + propanoyl-CoA (EC 2.3.1.-; RXN-19805)
   no enzyme is linked to this step in the database
40. propanoyl-CoA + NADH + H+ <=> 1-propanal + coenzyme A + NAD+ (EC 1.2.1.87; RXN-12736)
   enzyme: CoA-dependent propionaldehyde dehydrogenase [Salmonella enterica], encoded by pduP (STM2051)
   enzyme: propanal dehydrogenase [Rhodococcus jostii], encoded by hsaG (RHA1_ro04534)
   enzyme: propanal dehydrogenase [Mycobacterium tuberculosis], encoded by hsaG (Rv3535c)
   enzyme: propanal dehydrogenase [Comamonas testosteroni], encoded by tesF (Q83VZ4)
   enzyme: propanal dehydrogenase, gene not recorded (protein acetaldehyde dehydrogenase)
   follows step 10, 17
41. (2Z,4Z)-2-hydroxyhexa-2,4-dienoate + H2O => (S)-4-hydroxy-2-oxohexanoate (EC 4.2.1.132; RXN-12734)
   enzyme: 2-hydroxyhexa-2,4-dienoate hydratase [Rhodococcus jostii], encoded by hsaE (Q0S817)
   enzyme: 2-hydroxyhexa-2,4-dienoate hydratase [Comamonas testosteroni], encoded by tesE (Q83VZ5)
   enzyme: 2-hydroxyhexa-2,4-dienoate hydratase [Mycobacterium tuberculosis], encoded by hsaE (I6XHH5)
   follows step 23
42. (S)-4-hydroxy-2-oxohexanoate <=> pyruvate + 1-propanal (EC 4.1.3.43; RXN-12735)
   enzyme: 4-hydroxy-2-oxohexanoate aldolase [Mycobacterium tuberculosis], encoded by hsaF (Rv3534c); cofactors: Mn2+
   enzyme: 4-hydroxy-2-oxohexanoate aldolase [Comamonas testosteroni], encoded by tesG (Q83VZ3)
   enzyme: 4-hydroxy-2-oxohexanoate aldolase [Rhodococcus jostii], encoded by hsaF (RHA1_ro04535)

Genes (43): choB, hsdD, cyp125, fadD19, FAA2, ChsE5, ChsE4, echA19, fadA5, ChsE3, ACAA1, POT1, chsE2, chsE1, chsH2, chsH1, ltp2, kstD1, kstD, tesH, kshA, ORF17, hsaA, hsaC, tesB, tesD, hsaD, fadD3, ipdF, fadE30, ipdC, echA20, ipdB, ipdA, fadA6, fadE32, pduP, hsaG, tesF, hsaE, tesE, hsaF, tesG
